17beta-estradiol (Homo sapiens): relations recorded in Recon X
The pairs below are inferred automatically from reactions and complexes. Any citations are for those, not for the pair itself.

17beta-estradiol is produced from estrone [PMID 8099587, 12732193, 12943747, 19027824]; testosterone [PMID 2171939, 2208160, 8076586].
17beta-estradiol is used to produce 17beta-estradiol 3-glucosiduronic acid [PMID 9295054, 15117964]; 2-hydroxy-17beta-estradiol [PMID 9380738]; UDP(3-) [PMID 9295054, 15117964]; estrone [PMID 8099587, 9783542, 12697717, 12943747, 17067289, 19027824 and 3 more].
17beta-estradiol reacts with UDP-alpha-D-glucuronate(3-) [PMID 9295054, 15117964].